Isoamyl formate
KEGG compound C12293

[Properties]
- Formula: C6H12O2
- Exact mass: 116.0837
- Mol weight: 116.16

[Classification]
- Lipids > FA  Fatty acyls > FA07 Fatty esters > FA0710 Short fatty esters

[Cross-references]
- CAS: 110-45-2
- PubChem: 14437
- ChEBI: 31726
- LIPIDMAPS: LMFA07010575
- J-GLOBAL: J1.973I
